Pathway figure: Simplified model of the yeast cAMP signaling pathway ()
Paper: Cyclic AMP Signaling Pathway Modulates Susceptibility of Candida Species and Saccharomyces cerevisiae to Antifungal Azoles and Other Sterol Biosynthesis Inhibitors. Pooja Jain, et al. Antimicrob Agents Chemother. 2003 Oct;47(10):3195-3201. PMC201163, F1
